Pathway: tetrahydrofolate interconversion
Organism: Streptococcus pneumoniae (strain JJA)

Class: One-carbon metabolism

Member: Formate--tetrahydrofolate ligase, gene fhs (SPJ_1143), UniProt C1CEI6, EC 6.3.4.3
  (6S)-5,6,7,8-tetrahydrofolate + formate + ATP = (6R)-10-formyltetrahydrofolate + ADP + phosphate [RHEA:20221]
  Evidence for the pathway: by sequence model
Member: Serine hydroxymethyltransferase, gene glyA (SPJ_0963), UniProt C1CE16, EC 2.1.2.1
  (6R)-5,10-methylene-5,6,7,8-tetrahydrofolate + glycine + H2O = (6S)-5,6,7,8-tetrahydrofolate + L-serine [RHEA:15481]
  Cofactors: pyridoxal 5'-phosphate
  Location: Cytoplasm
  Function: Catalyzes the reversible interconversion of serine and glycine with tetrahydrofolate (THF) serving as the one-carbon carrier. This reaction serves as the major source of one-carbon groups required for the biosynthesis of purines, thymidylate, methionine, and other important biomolecules. Also exhibits THF-independent aldolase activity toward beta-hydroxyamino acids, producing glycine and aldehydes, via a retro-aldol mechanism.
  Evidence for the pathway: by sequence model
